Reaction: NADH (MNXM10) + acetyl-CoA (MNXM1104266) + (9Z)-octadecenoyl-CoA (MNXM1364155) + H(+) (MNXM1) + H2O2 (MNXM732620) = (11Z)-eicosenoyl-CoA (MNXM1103876) + CoA (MNXM727276) + O2 (MNXM735438) + NAD(+) (MNXM8) + H2O (WATER)
Mass and charge balanced.
Compounds:
- NADH (MNXM10; chebi:57945), C21H27N7O14P2, charge -2, SMILES NC(=O)C1=CN([C@@H]2O[C@H](COP(=O)([O-])OP(=O)([O-])OC[C@H]3O[C@@H](N4C=NC5=C4N=CN=C5N)[C@H](O)[C@@H]3O)[C@@H](O)[C@H]2O)C=CC1
- acetyl-CoA (MNXM1104266; chebi:57288), C23H34N7O17P3S, charge -4, SMILES CC(=O)SCCNC(=O)CCNC(=O)[C@H](O)C(C)(C)COP(=O)([O-])OP(=O)([O-])OC[C@H]1O[C@@H](N2C=NC3=C2N=CN=C3N)[C@H](O)[C@@H]1OP(=O)([O-])[O-]
- (9Z)-octadecenoyl-CoA (MNXM1364155; chebi:57387), C39H64N7O17P3S, charge -4, SMILES CCCCCCCC/C=C\CCCCCCCC(=O)SCCNC(=O)CCNC(=O)[C@H](O)C(C)(C)COP(=O)([O-])OP(=O)([O-])OC[C@H]1O[C@@H](N2C=NC3=C2N=CN=C3N)[C@H](O)[C@@H]1OP(=O)([O-])[O-]
- H(+) (MNXM1; mnx:PROTON), H, charge 1, SMILES [H+]
- H2O2 (MNXM732620; chebi:16240), H2O2, charge 0, SMILES [H]OO[H]
- (11Z)-eicosenoyl-CoA (MNXM1103876; chebi:74069), C41H68N7O17P3S, charge -4, SMILES CCCCCCCC/C=C\CCCCCCCCCC(=O)SCCNC(=O)CCNC(=O)[C@H](O)C(C)(C)COP(=O)([O-])OP(=O)([O-])OC[C@H]1O[C@@H](N2C=NC3=C2N=CN=C3N)[C@H](O)[C@@H]1OP(=O)([O-])[O-]
- CoA (MNXM727276; chebi:57287), C21H32N7O16P3S, charge -4, SMILES CC(C)(COP(=O)([O-])OP(=O)([O-])OC[C@H]1O[C@@H](N2C=NC3=C2N=CN=C3N)[C@H](O)[C@@H]1OP(=O)([O-])[O-])[C@@H](O)C(=O)NCCC(=O)NCCS
- O2 (MNXM735438; chebi:15379), O2, charge 0, SMILES O=O
- NAD(+) (MNXM8; chebi:57540), C21H26N7O14P2, charge -1, SMILES NC(=O)C1=CC=C[N+]([C@@H]2O[C@H](COP(=O)([O-])OP(=O)([O-])OC[C@H]3O[C@@H](N4C=NC5=C4N=CN=C5N)[C@H](O)[C@@H]3O)[C@@H](O)[C@H]2O)=C1
- H2O (WATER; mnx:WATER), H2O, charge 0, SMILES [H]O[H]

The same reaction in each source database:
- BiGG: Acetyl-CoA + Hydrogen peroxide + H+ + Nicotinamide adenine dinucleotide - reduced + 9-Octadecenoyl Coenzyme A = Coenzyme A + H2O H2O + Nicotinamide adenine dinucleotide + O2 O2 + 11-Eicosenoyl Coenzyme A
- VMH: Nicotinamide adenine dinucleotide + Coenzyme A + O2 + Water + 11-eicosenoylcoa => h + Nicotinamide adenine dinucleotide - reduced + Acetyl-CoA + Hydrogen peroxide + 9-octadecenoylcoa

Names: Fatty Acid Beta Xoidation (C20:1->C18:1), Peroxisomal

Source identifiers: BiGG FAOXC201C181x, VMH FAOXC201C181x
MetaNetX MNXR157381
